A compound

Properties:
* Formula: C20H19N3O3
* Exact mass: 349.1426
* Mol weight: 349.38

Classification:
* Phytochemical compounds > Alkaloids > Alkaloids derived from tryptophan and anthranilic acid > Quinazoline alkaloids

The compound described above: Anisessine
KEGG compound C10637

Cross-references:
* CAS: 16688-20-3
* PubChem: 12820
* KNApSAcK: C00002133
* NIKKAJI: J15.454G
